# Anisotine
KEGG compound C10639

Properties
- Formula: C20H19N3O3
- Exact mass: 349.1426
- Mol weight: 349.38

Classification
- Phytochemical compounds > Alkaloids > Alkaloids derived from tryptophan and anthranilic acid > Quinazoline alkaloids

Cross-references
- CAS: 16688-19-0
- PubChem: 12822
- KNApSAcK: C00002134
- NIKKAJI: J15.453I
